Regulon: Glycine regulon
Species: Desulfovibrio vulgaris Hildenborough
Database: RegPrecise 3
Biological process: Glycine metabolism
Effector: Glycine
Regulator family: RF00504
Regulog: Glycine - Desulfovibrionales
Regulator type: RNA regulatory element
Size: 1 genes in 1 operons
Method: comparative genomics reconstruction; positions are relative to the first gene's start codon

Regulated operons:
- glyP. Element: GATGACGACAGCAGG... at -314 (score 60.6); GCCTCTGGAGAGACC... at -231 (score 60.2). Genes: glyP (DVU0724): Sodium/glycine symporter GlyP.
